Mapre1 (MGI:MGI:891995)
Organism: Mus musculus
Type: Gene Ontology causal activity model

Annotated activities:
- Mapre1 has microtubule plus-end binding; occurs in fibroblast [direct assay: PMID 16247022]
- Mapre1 has microtubule plus-end binding; occurs in melanocyte [direct assay: PMID 16247022]
- Mapre1 has microtubule plus-end binding [direct assay: PMID 16148041]
- Mapre1 acts causally upstream of or within obsolete positive regulation of microtubule plus-end binding (input Clip2) [genetic interaction: PMID 16148041]
- Mapre1 acts causally upstream of or within protein localization to centrosome (occurs in fibroblast; input Dctn1) [dominant-negative mutant phenotypic: PMID 17600711]
- Mapre1 acts causally upstream of or within protein localization to microtubule (occurs in melanocyte) [mutant phenotype: PMID 16247022]
- Mapre1 acts causally upstream of or within non-motile cilium assembly (occurs in fibroblast) [dominant-negative mutant phenotypic: PMID 17600711]
- Mapre1 acts causally upstream of or within obsolete positive regulation of microtubule plus-end binding (input Clip1) [direct assay: PMID 16148041]
- Mapre1 has protein binding; input Clip2 [physical interaction: PMID 16148041]
- Mapre1 has protein binding; input Mlph [physical interaction: PMID 16247022]
- Mapre1 has protein binding; input Rabl2; occurs in testis [physical interaction: PMID 23055941]
- Mapre1 has protein binding; input Clip1 [physical interaction: PMID 16148041]
Other statements:
- Mapre1 (located in Golgi apparatus) [direct assay: PMID 11290329]
- Mapre1 (located in cell projection (part of fibroblast)) [direct assay: PMID 16525027]
- Mapre1 (located in cell projection membrane) [direct assay: PMID 16621792]
- Mapre1 (located in ciliary basal body (part of fibroblast)) [direct assay: PMID 17600711]
- Mapre1 (located in microtubule cytoskeleton (part of fibroblast)) [direct assay: PMID 16525027]
- Mapre1 (located in microtubule cytoskeleton) [direct assay: PMID 11290329]
- Mapre1 (located in microtubule plus-end (part of fibroblast)) [direct assay: PMID 17600711]